kaempferide 3-O-glucoside (cpd35594) in ModelSEED biochemistry

formula C22H21O11, charge -1, mass 462.409; SMILES COc1ccc(-c2oc3cc([O-])cc(O)c3c(=O)c2O[C@@H]2O[C@H](CO)[C@@H](O)[C@H](O)[C@H]2O)cc1; InChIKey MQVRGDZCYDEQML-LFXZADKFSA-M

MetaCyc CPD-14961

Formed in:
- UDP-glucose + Kaempferide <=> UDP + H+ + kaempferide 3-O-glucoside (rxn40827)
Consumed in:
- UDP-L-rhamnose + kaempferide 3-O-glucoside <=> UDP + H+ + kaempferide 3-O-beta-D-glucopyranosyl -(1->2)-O-alpha-L-rhamnoside (rxn46697)